RHEA:50424: (8Z,11Z,14Z)-eicosatrienoate + 2 O2 = prostaglandin G1

Left side:
- (8Z,11Z,14Z)-eicosatrienoate [all-cis-icosa-8,11,14-trienoate]: CHEBI:71589; formula C20H33O2, charge -1; SMILES CCCCC/C=C\C/C=C\C/C=C\CCCCCCC(=O)[O-]
- 2 x O2 [dioxygen]: CHEBI:15379; formula O2, charge 0; SMILES O=O
Right side:
- prostaglandin G1 [prostaglandin G1(1−)]: CHEBI:133084; formula C20H33O6, charge -1; SMILES CCCCC[C@@H](/C=C/[C@@H]1[C@@H](CCCCCCC(=O)[O-])[C@@H]2C[C@H]1OO2)OO
Reaction SMILES (left to right): CCCCC/C=C\C/C=C\C/C=C\CCCCCCC(=O)[O-].O=O.O=O>>CCCCC[C@@H](/C=C/[C@@H]1[C@@H](CCCCCCC(=O)[O-])[C@@H]2C[C@H]1OO2)OO
Status: approved, chemically balanced.

Enzymes curated in Swiss-Prot (9 proteins, 9 organisms):
- Homo sapiens (Human): PTGS2, Prostaglandin G/H synthase 2 (P35354; physiological direction left-to-right; experimental; PMID:11939906)
- Bos taurus (Bovine): PTGS2, Prostaglandin G/H synthase 2 (O62698; physiological direction left-to-right; by similarity)
- Cavia porcellus (Guinea pig): PTGS2, Prostaglandin G/H synthase 2 (P70682; physiological direction left-to-right; by similarity)
- Equus caballus (Horse): PTGS2, Prostaglandin G/H synthase 2 (O19183; physiological direction left-to-right; by similarity)
- Mus musculus (Mouse): Ptgs2, Prostaglandin G/H synthase 2 (Q05769; physiological direction left-to-right; by similarity)
- Neogale vison (American mink) (Mustela vison): PTGS2, Prostaglandin G/H synthase 2 (O62725; physiological direction left-to-right; by similarity)
- Oryctolagus cuniculus (Rabbit): PTGS2, Prostaglandin G/H synthase 2 (O02768; physiological direction left-to-right; by similarity)
- Ovis aries (Sheep): PTGS2, Prostaglandin G/H synthase 2 (P79208; physiological direction left-to-right; by similarity)
- Rattus norvegicus (Rat): Ptgs2, Prostaglandin G/H synthase 2 (P35355; physiological direction left-to-right; by similarity)

Literature: PMID:22442685, PMID:20347284, PMID:11939906
